Regulon: PdhR regulon
Species: Shewanella pealeana ATCC 700345
Database: RegPrecise 3
Biological process: Pyruvate metabolism
Effector: Pyruvate
Regulator family: GntR/Others
Regulator locus tag: Spea_0418
Regulog: PdhR - Shewanellaceae
Regulator type: Transcription factor
Regulation mode: repressor
Size: 12 genes in 6 operons
Method: comparative genomics reconstruction; positions are relative to the first gene's start codon

Regulated operons:
- deaD. Site: AATTGGTATTACCAATT at -142 (score 6.3). Genes: deaD (Spea_0566): Cold-shock DEAD-box protein A.
- aceB. Site: AATTTGTCTTACAAGTT at -349 (score 4.6). Genes: aceB (Spea_1290): Malate synthase (EC 2.3.3.9).
- pdhR-aceE-aceF-lpdA. Sites: CATTGGTCAGACCCCAT at -158 (score 4.2); AATTGGTAAGACCAATT at -39 (score 6.4). Genes: pdhR (Spea_0418): Transcriptional repressor for pyruvate dehydrogenase complex, GntR family; aceE (Spea_0419): Pyruvate dehydrogenase E1 component (EC 1.2.4.1); aceF (Spea_0420): Dihydrolipoamide acetyltransferase component of pyruvate dehydrogenase complex (EC 2.3.1.12); lpdA (Spea_0421): Dihydrolipoamide dehydrogenase of pyruvate dehydrogenase complex (EC 1.8.1.4) @ Dihydrolipoamide dehydrogenase (EC 1.8.1.4).
- oadG-oadA-oadB. Site: TTATGGTATGACCAATT at -195 (score 5.2). Genes: oadG (Spea_1198): Oxaloacetate decarboxylase gamma chain (EC 4.1.1.3); oadA (Spea_1199): Oxaloacetate decarboxylase alpha chain (EC 4.1.1.3); oadB (Spea_1200): Oxaloacetate decarboxylase beta chain (EC 4.1.1.3).
- pflB-pflA. Site: AATTGGTCTTACCAATT at -229 (score 6.4). Genes: pflB (Spea_1672): Pyruvate formate-lyase (EC 2.3.1.54); pflA (Spea_1671): Pyruvate formate-lyase activating enzyme (EC 1.97.1.4).
- pflX. Site: AATTGGTCTTACCAATT at -215 (score 6.4). Genes: pflX (Spea_1673): pyruvate formate lyase-related hypothetical transporter.
